The spinosyn biosynthetic pathway highlighting the biosynthesis of TDP-d-forosamine (16)
In Vitro Characterization of the Enzymes Involved in TDP-d-Forosamine Biosynthesis in the Spinosyn Pathway of Saccharopolyspora spinosa. Lin Hong, et al. J Am Chem Soc. ;130(14):4954. PMC2813470, S2

The spinosyn biosynthetic pathway highlighting the biosynthesis of TDP-d-forosamine (16). Note that compounds 22, 23, and 28 are not intermediates in the native biosynthetic pathway. Gtt is the TTP-dependent glucose-1-phosphate thymidylyltransferase converting 8 to 9, Gdh is the TDPd-glucose 4,6-dehydrase converting 9 to 10, SpnO is the TDP-4-keto-6-deoxy-d-glucose 2,3-dehydratase converting 10 to 11, SpnN is the NAD(P)H-dependent TDP-3,4-diketo-2,6-dideoxy-d-glucose 3-ketoreductase converting 11 to 12, SpnQ is the PMP-dependent TDP-4-keto-2,6-dideoxy-d-glucose 3-dehydrase converting 12 to 13, SpnR is the PLP, l-glutamate-dependent TDP-4-keto-2,3,6-trideoxy-d-glucose 4-aminotransferase converting 13 to 14, and SpnS is the SAM-dependent TDP-4-amino-2,3,6-trideoxy-d-glucose N,N-dimethyltransferase sequentially converting 14 to 15 and 15 to 16.
